MNXR196906: reaction in the MetaNetX namespace

Reaction: epoxyfarnesyl-5,7-dihydroxy-4,6-dimethylphthalide + Acceptor + H2O = (E,E)-farnesyl-5,7-dihydroxy-4,6-dimethylphthalide + a reduced two electron carrier + O2
Not balanced or not checked.
Compounds:
- epoxyfarnesyl-5,7-dihydroxy-4,6-dimethylphthalide (MNXM1368233; seedM:cpd33431), C25H33O5, charge -1, SMILES CC1=C([O-])[C@](C)(C/C=C(\C)CC/C=C(\C)CC[C@@H]2OC2(C)C)C2=C(C(=O)OC2)C1=O
- Acceptor (MNXM8975; keggC:C00028)
- H2O (WATER; mnx:WATER), H2O, charge 0, SMILES [H]O[H]
- (E,E)-farnesyl-5,7-dihydroxy-4,6-dimethylphthalide (MNXM148238; chebi:232430), C25H33O4, charge -1, SMILES CC(C)=CCC/C(C)=C/CC/C(C)=C/C[C@@]1(C)C(=O)C(C)=C([O-])C2=C1COC2=O
- a reduced two electron carrier (MNXM36; metacycM:Donor-H2), H4*, charge 0, SMILES [H][*]([H])([H])[H]
- O2 (MNXM735438; chebi:15379), O2, charge 0, SMILES O=O

The same reaction in each source database:
- ModelSEED rxn46494: O2 + Donor-H2 + farnesyl-5,7-dihydroxy-4,6-dimethylphthalide = H2O + Acceptor + epoxyfarnesyl-5,7-dihydroxy-4,6-dimethylphthalide
